Organism: Homo sapiens
Source: DisGeNet, disease

Members (2):
KRT1, KRT10

Category: Epidermolytic Hyperkeratosis, Late-Onset